BZW1-AS1 (Homo sapiens): relations recorded in Comparative Toxicogenomics Database

BZW1-AS1 is affected by 17beta-estradiol [PMID 31614463]; sodium arsenite [PMID 34032870].